# SCAMP1
Type: protein
Organism: Homo sapiens
Identifier: O15126
Protein name: Secretory carrier-associated membrane protein 1

Curated causal relations that act on it:
- EGFR (Epidermal growth factor receptor) up-regulates the activity of SCAMP1 by phosphorylation at Tyr37 (VPPGLDEyNPFSDSR).
  Evidence (PMID 9658162; in vitro): In our efforts to identify cellular tyrosine kinases that phosphorylate SCAMPs, we are quite intrigued by the observation that among a number of kinases, only the EGFR exhibits activity toward SCAMPs. EGF catalyzes the progressive phosphorylation of the SCAMPs up to 1 h poststimulation and may enhance colocalization of the EGFR and SCAMP3 within the cell interior. EGF also induces SCAMP-EGFR association, as detected by coimmunoprecipitation, and phosphorylation of SCAMP3 is stimulated by the EGFR in vitro. These results suggest that phosphorylation of SCAMPs, either directly or indirectly, may be functionally linked to the internalization/down-regulation of the EGFR. we have observed that there are two tyrosines conserved in SCAMP1 and SCAMP3, which are not found in SCAMP2. Of these two tyrosines (Tyr37 and Tyr73 in SCAMP1; Tyr 41 and Tyr83 in SCAMP3), we consider Tyr37/41 to be a more likely site for tyrosine phosphorylation